Curated chemical-gene interactions, Comparative Toxicogenomics Database (part 1 of 2)
Organism: Mus musculus

The compound results in decreased expression of protein:
- Ccnd1, Cdk1, Jun, Pcna (PMID 18593901)
- Pon2 (PMID 15544923)

The compound results in increased expression of mRNA:
- Cpt1b, Lpl, Ppara, Ppargc1a, Slc27a1 (PMID 21873422)

The compound results in decreased expression of mRNA:
- Cyp1a1, Hmox1 (PMID 18078826)

The compound results in decreased phosphorylation of protein:
- EIF4BP1 (PMID 20589738)
- Jun (PMID 25237887)

The compound results in increased expression of mRNA alternative form:
- Thra (PMID 17641275)

Interactions in context:
- crocin promotes the reaction [the compound inhibits the reaction [TNFSF11 protein results in increased activity of ACP5 protein]] (PMID 30580027)
- the compound inhibits the reaction [TNFSF11 protein results in increased activity of ACP5 protein] (PMID 30580027)
- 6,7-dimethyl-2-(2E)-3-(1-methyl-2-phenyl-1H-pyrrolo(2,3-b)pyridin-3-yl-prop-2-enoyl)-1,2,3,4-tetrahydroisoquinoline hydrochloride promotes the reaction [the compound inhibits the reaction [Folic Acid results in increased expression of ACTA2 protein]] (PMID 31447676)
- the compound inhibits the reaction [Folic Acid results in increased expression of ACTA2 protein] (PMID 31447676)
- the compound promotes the reaction [6,7-dimethyl-2-(2E)-3-(1-methyl-2-phenyl-1H-pyrrolo(2,3-b)pyridin-3-yl-prop-2-enoyl)-1,2,3,4-tetrahydroisoquinoline hydrochloride inhibits the reaction [Folic Acid results in increased expression of ACTA2 protein]] (PMID 31447676)
- the compound inhibits the reaction [TNF protein results in decreased expression of ADIPOQ mRNA] (PMID 18577375)
- the compound inhibits the reaction [Toluene 2,4-Diisocyanate results in increased expression of AGER protein] (PMID 33075463)
- the compound inhibits the reaction [sodium arsenite results in increased expression of AGTR1 mRNA] (PMID 23603059)
- the compound inhibits the reaction [Acetaminophen affects the localization of AIFM1 protein] (PMID 20423716)
- the compound inhibits the reaction [etoxazole results in increased phosphorylation of AKT1 protein] (PMID 33618463)
- the compound inhibits the reaction [flufenoxuron results in increased phosphorylation of AKT1 protein] (PMID 33771252)
- crocin inhibits the reaction [[TNFSF11 protein co-treated with the compound] results in increased expression of AKT2 mRNA] (PMID 30580027)
- [TNFSF11 protein co-treated with the compound] results in increased expression of AKT2 mRNA (PMID 30580027)
- the compound inhibits the reaction [Ozone results in increased expression of AMPD3 mRNA] (PMID 17460151)
- the compound inhibits the reaction [Anisomycin results in increased phosphorylation of ATF2 protein] (PMID 28975372)
- the compound inhibits the reaction [[[cupric chloride results in increased abundance of Copper] co-treated with [zinc chloride results in increased abundance of Zinc]] results in increased phosphorylation of ATF2 protein] (PMID 30768131)
- the compound inhibits the reaction [trovafloxacin results in increased phosphorylation of ATF2 protein] (PMID 24525298)
- the compound inhibits the reaction [Acrylamide results in increased expression of ATF3 protein] (PMID 25531190)
- the compound inhibits the reaction [Acetaminophen affects the localization of BAX protein] (PMID 20423716)
- the compound inhibits the reaction [triethylene glycol dimethacrylate results in increased expression of BAX protein] (PMID 33684387)
- the compound inhibits the reaction [Ozone results in increased expression of BCAS2 mRNA] (PMID 17460151)
- the compound inhibits the reaction [Cardiotoxins results in increased phosphorylation of BCL2 protein] (PMID 17786558)
- the compound inhibits the reaction [sodium arsenite results in increased expression of BCL2L11 protein] (PMID 16166651)
- the compound inhibits the reaction [Irinotecan results in increased cleavage of CASP1 protein] (PMID 26431797)
- 6,7-dimethyl-2-(2E)-3-(1-methyl-2-phenyl-1H-pyrrolo(2,3-b)pyridin-3-yl-prop-2-enoyl)-1,2,3,4-tetrahydroisoquinoline hydrochloride promotes the reaction [the compound inhibits the reaction [Folic Acid results in increased activity of CASP3 protein]] (PMID 31447676)
- the compound inhibits the reaction [4-hydroxy-2-nonenal results in increased activity of CASP3 protein] (PMID 16322078)
- the compound inhibits the reaction [Arsenic Trioxide results in increased activity of CASP3 protein] (PMID 24157283)
- the compound inhibits the reaction [Cadmium results in increased activity of CASP3 protein] (PMID 15254339)
- the compound inhibits the reaction [Folic Acid results in increased activity of CASP3 protein] (PMID 31447676)
- the compound inhibits the reaction [pseudolaric acid B results in increased cleavage of CASP3 protein] (PMID 37244295)
- the compound inhibits the reaction [Pulsatilla saponin D results in increased cleavage of CASP3 protein] (PMID 39954838)
- the compound inhibits the reaction [Sodium Fluoride results in increased activity of CASP3 protein] (PMID 23578390)
- the compound inhibits the reaction [TEMPO results in increased activity of CASP3 protein] (PMID 25882087)
- the compound inhibits the reaction [Tretinoin results in increased activity of CASP3 protein] (PMID 16712891)
- the compound inhibits the reaction [triethylene glycol dimethacrylate results in increased cleavage of CASP3 protein] (PMID 33684387)
- the compound promotes the reaction [6,7-dimethyl-2-(2E)-3-(1-methyl-2-phenyl-1H-pyrrolo(2,3-b)pyridin-3-yl-prop-2-enoyl)-1,2,3,4-tetrahydroisoquinoline hydrochloride inhibits the reaction [Folic Acid results in increased activity of CASP3 protein]] (PMID 31447676)
- the compound inhibits the reaction [Arsenic Trioxide results in increased activity of CASP7 protein] (PMID 24157283)
- the compound inhibits the reaction [TEMPO results in increased activity of CASP7 protein] (PMID 25882087)
- the compound inhibits the reaction [4-hydroxy-2-nonenal results in increased activity of CASP9 protein] (PMID 16322078)
- the compound inhibits the reaction [Cardiotoxins results in increased cleavage of CASP9 protein] (PMID 17786558)
- the compound inhibits the reaction [Cocaine results in increased expression of CCL2 protein] (PMID 20354174)
- the compound inhibits the reaction [Cyclosporine results in increased expression of CCL2 mRNA] (PMID 23958496)
- the compound inhibits the reaction [Cyclosporine results in increased expression of CCL2 protein] (PMID 23958496)
- the compound inhibits the reaction [Lipopolysaccharides results in increased expression of CCL2 mRNA] (PMID 20712904)
- the compound inhibits the reaction [NR1H4 gene mutant form promotes the reaction [Taurocholic Acid results in increased expression of CCL2 mRNA]] (PMID 28505368)
- the compound inhibits the reaction [Palmitates results in increased secretion of CCL2 protein] (PMID 18303122)
- the compound inhibits the reaction [Tacrolimus results in increased expression of CCL2 mRNA] (PMID 23958496)
- the compound inhibits the reaction [Tacrolimus results in increased expression of CCL2 protein] (PMID 23958496)
- the compound promotes the reaction [Ozone results in increased expression of CCL2 mRNA] (PMID 17460151)
- the compound inhibits the reaction [Cyclosporine results in increased expression of CCL5 mRNA] (PMID 23958496)
- the compound inhibits the reaction [Tacrolimus results in increased expression of CCL5 mRNA] (PMID 23958496)
- the compound inhibits the reaction [Lipopolysaccharides results in decreased expression of CD36 mRNA] (PMID 21873422)
- the compound inhibits the reaction [Fungal Polysaccharides results in increased expression of CD80 protein] (PMID 28235615)
- the compound inhibits the reaction [Fungal Polysaccharides results in increased expression of CD86 protein] (PMID 28235615)
- 6,7-dimethyl-2-(2E)-3-(1-methyl-2-phenyl-1H-pyrrolo(2,3-b)pyridin-3-yl-prop-2-enoyl)-1,2,3,4-tetrahydroisoquinoline hydrochloride promotes the reaction [the compound inhibits the reaction [Folic Acid results in decreased expression of CDH1 protein]] (PMID 31447676)
- the compound inhibits the reaction [Folic Acid results in decreased expression of CDH1 protein] (PMID 31447676)
- the compound promotes the reaction [6,7-dimethyl-2-(2E)-3-(1-methyl-2-phenyl-1H-pyrrolo(2,3-b)pyridin-3-yl-prop-2-enoyl)-1,2,3,4-tetrahydroisoquinoline hydrochloride inhibits the reaction [Folic Acid results in decreased expression of CDH1 protein]] (PMID 31447676)
- the compound inhibits the reaction [Resveratrol results in decreased expression of CDK5R1 mRNA] (PMID 21736731)
- the compound inhibits the reaction [Particulate Matter results in increased methylation of CDKN2A promoter] (PMID 22355787)
- the compound inhibits the reaction [Ozone results in increased expression of CES3 mRNA] (PMID 17460151)
- the compound inhibits the reaction [sodium arsenite promotes the reaction [CPEB4 protein binds to SORBS3 protein]] (PMID 25237887)
- the compound inhibits the reaction [Lipopolysaccharides results in decreased expression of CPT1B mRNA] (PMID 21873422)
- the compound affects the reaction [triethylene glycol dimethacrylate affects the activity of CS protein] (PMID 33684387)
- 6,7-dimethyl-2-(2E)-3-(1-methyl-2-phenyl-1H-pyrrolo(2,3-b)pyridin-3-yl-prop-2-enoyl)-1,2,3,4-tetrahydroisoquinoline hydrochloride promotes the reaction [the compound inhibits the reaction [Folic Acid results in increased expression of CST3 protein]] (PMID 31447676)
- the compound inhibits the reaction [Folic Acid results in increased expression of CST3 protein] (PMID 31447676)
- the compound promotes the reaction [6,7-dimethyl-2-(2E)-3-(1-methyl-2-phenyl-1H-pyrrolo(2,3-b)pyridin-3-yl-prop-2-enoyl)-1,2,3,4-tetrahydroisoquinoline hydrochloride inhibits the reaction [Folic Acid results in increased expression of CST3 protein]] (PMID 31447676)
- the compound inhibits the reaction [cobaltous chloride results in increased expression of CTF1 protein] (PMID 16507596)
- the compound inhibits the reaction [Vitamin K 3 results in increased expression of CTF1 protein] (PMID 16507596)
- the compound inhibits the reaction [lipopolysaccharide, Escherichia coli O111 B4 results in increased secretion of CXCL2 protein] (PMID 21507677)
- the compound inhibits the reaction [4-hydroxy-2-nonenal affects the localization of CYCS protein] (PMID 16322078)
- the compound inhibits the reaction [bisphenol A results in increased expression of CYP11A1 mRNA] (PMID 26209791, 28697429)
- the compound inhibits the reaction [bisphenol A results in increased expression of CYP11A1 protein] (PMID 26209791)
- the compound inhibits the reaction [bisphenol A results in increased expression of CYP19A1 mRNA] (PMID 28697429)
- the compound inhibits the reaction [bisphenol A results in increased expression of CYP19A1 protein] (PMID 28697429)
- the compound inhibits the reaction [Copper results in increased expression of CYP1A1 mRNA] (PMID 18078826)
- the compound inhibits the reaction [Lead results in increased expression of CYP1A1 mRNA] (PMID 18078826)
- the compound inhibits the reaction [Mercury results in increased expression of CYP1A1 mRNA] (PMID 18078826)
- the compound inhibits the reaction [Tetrachlorodibenzodioxin results in increased expression of CYP1A1 mRNA] (PMID 18078826)
- the compound inhibits the reaction [Tetrachlorodibenzodioxin results in increased expression of CYP1A1 protein] (PMID 18078826)
- the compound promotes the reaction [Copper inhibits the reaction [Tetrachlorodibenzodioxin results in increased expression of CYP1A1 protein]] (PMID 18078826)
- the compound promotes the reaction [Lead inhibits the reaction [Tetrachlorodibenzodioxin results in increased expression of CYP1A1 protein]] (PMID 18078826)
- the compound promotes the reaction [Mercury inhibits the reaction [Tetrachlorodibenzodioxin results in increased expression of CYP1A1 protein]] (PMID 18078826)
- the compound inhibits the reaction [alpha-naphthoflavone results in increased expression of DDIT3 protein] (PMID 30508555)
- the compound inhibits the reaction [Particulate Matter results in increased expression of DNMT1 protein] (PMID 22355787)
- the compound inhibits the reaction [Ozone results in increased expression of DOC2B mRNA] (PMID 17460151)
- the compound inhibits the reaction [Arsenic Trioxide results in increased expression of EGR1 mRNA] (PMID 15688020)
- the compound promotes the reaction [arsenite results in increased expression of EIF4BP1 mRNA] (PMID 20589738)
- the compound promotes the reaction [arsenite results in increased expression of EIF4BP1 protein] (PMID 20589738)
- the compound inhibits the reaction [Indican results in increased expression of FBXO32 protein] (PMID 30849338)
- the compound promotes the reaction [Ozone results in increased expression of FEM1B mRNA] (PMID 17460151)
- the compound inhibits the reaction [FGF2 protein results in increased secretion of TNFRSF11B protein] (PMID 25290095)
- 6,7-dimethyl-2-(2E)-3-(1-methyl-2-phenyl-1H-pyrrolo(2,3-b)pyridin-3-yl-prop-2-enoyl)-1,2,3,4-tetrahydroisoquinoline hydrochloride promotes the reaction [the compound inhibits the reaction [Folic Acid results in increased expression of FN1 protein]] (PMID 31447676)
- the compound inhibits the reaction [Folic Acid results in increased expression of FN1 protein] (PMID 31447676)
- the compound inhibits the reaction [Particulate Matter results in increased expression of FOSL1 mRNA] (PMID 14565943)
- the compound inhibits the reaction [Vehicle Emissions results in increased expression of FOSL1 mRNA] (PMID 14565943)
- the compound inhibits the reaction [Excitatory Amino Acid Agents results in increased expression of GADD45A mRNA] (PMID 20955365)
- the compound inhibits the reaction [Cadmium results in increased expression of GALNT3 mRNA] (PMID 24614234)
- the compound inhibits the reaction [Lipopolysaccharides affects the localization of and results in increased activity of GATA2 protein] (PMID 23940812)
- the compound inhibits the reaction [Ozone results in increased expression of GCLC mRNA] (PMID 17460151)
- the compound promotes the reaction [arsenite results in increased expression of GCLC mRNA] (PMID 19328227)
- the compound inhibits the reaction [Resveratrol results in increased expression of GJA1 protein] (PMID 24449132)
- the compound inhibits the reaction [Carbon Tetrachloride results in increased activity of GPT protein] (PMID 26218279)
- the compound inhibits the reaction [GSTA4 gene mutant form results in increased susceptibility to 1,1,4-tris(acetyloxy)-2-nonene] (PMID 24353929)
- the compound inhibits the reaction [Silicon Dioxide results in increased expression of HMGB1 protein] (PMID 27616297)
- the compound inhibits the reaction [10-nitro-oleic acid results in increased expression of HMOX1 mRNA] (PMID 24140437)
- the compound inhibits the reaction [10-nitro-oleic acid results in increased expression of HMOX1 protein] (PMID 24140437)
- the compound inhibits the reaction [4-hydroxy-2-nonenal results in increased expression of HMOX1 mRNA] (PMID 24423726)
- the compound inhibits the reaction [4-hydroxy-2-nonenal results in increased expression of HMOX1 protein] (PMID 24423726)
- the compound inhibits the reaction [Copper results in increased expression of HMOX1 mRNA] (PMID 18078826)
- the compound inhibits the reaction [Lead results in increased expression of HMOX1 mRNA] (PMID 18078826)
- the compound inhibits the reaction [Mercury results in increased expression of HMOX1 mRNA] (PMID 18078826)
- the compound inhibits the reaction [Plant Extracts results in increased expression of HMOX1 protein] (PMID 25449124)
- the compound inhibits the reaction [Quercetin results in increased expression of HMOX1 protein] (PMID 16171798)
- the compound inhibits the reaction [sodium arsenite results in increased expression of HMOX1 mRNA] (PMID 18404528)
- the compound inhibits the reaction [Triclosan results in increased expression of HMOX1 protein] (PMID 34160118)
- the compound promotes the reaction [Quercetin analog results in increased expression of HMOX1 mRNA] (PMID 27777014)
- the compound inhibits the reaction [Ozone results in increased expression of HPX mRNA] (PMID 17460151)
- the compound inhibits the reaction [10-nitro-oleic acid results in increased expression of HSPB1 mRNA] (PMID 24140437)
- the compound inhibits the reaction [10-nitro-oleic acid results in increased expression of HSPB1 protein] (PMID 24140437)
- the compound inhibits the reaction [2-chloroethyl ethyl sulfide results in increased expression of HSPB1 protein] (PMID 21457723)
- the compound promotes the reaction [Ozone results in increased expression of HSPB8 mRNA] (PMID 17460151)
- the compound inhibits the reaction [Ketoglutaric Acids results in increased expression of IBSP protein] (PMID 31051157)
- the compound promotes the reaction [Ozone results in increased expression of IFITM6 mRNA] (PMID 17460151)
- the compound inhibits the reaction [[Polysaccharides co-treated with IFNG protein] results in increased expression of TNF protein] (PMID 23831309)
- the compound inhibits the reaction [Fungal Polysaccharides results in increased secretion of IL10 protein] (PMID 28235615)
- the compound promotes the reaction [Lipopolysaccharides results in increased secretion of IL12B protein] (PMID 15778123)
- the compound inhibits the reaction [Toluene 2,4-Diisocyanate results in increased secretion of IL13 protein] (PMID 33075463)
- the compound inhibits the reaction [Benzo(a)pyrene results in increased secretion of IL18 protein] (PMID 35777681)
- the compound inhibits the reaction [Irinotecan results in increased expression of and results in increased secretion of IL18 protein] (PMID 26431797)
- the compound inhibits the reaction [Picryl Chloride results in increased expression of IL18 mRNA] (PMID 20381601)
- the compound inhibits the reaction [Picryl Chloride results in increased secretion of IL18 protein] (PMID 20381601)
- IL1B protein inhibits the reaction [the compound results in increased expression of THRA mRNA alternative form] (PMID 17641275)
- IL1B protein inhibits the reaction [[Sulfasalazine co-treated with the compound] results in decreased expression of THRA mRNA] (PMID 17641275)
- the compound affects the reaction [Fungal Polysaccharides results in increased expression of IL1B mRNA] (PMID 22687552)
- the compound inhibits the reaction [Carbon Tetrachloride results in increased expression of IL1B protein] (PMID 26218279)
- the compound inhibits the reaction [Lipopolysaccharides results in increased expression of IL1B mRNA] (PMID 20712904)
- the compound inhibits the reaction [sodium chromate(VI) results in increased expression of IL1B mRNA] (PMID 22547200)
- the compound inhibits the reaction [T-2 Toxin results in increased expression of IL1B mRNA] (PMID 36775139)
- the compound inhibits the reaction [Toluene 2,4-Diisocyanate results in increased secretion of IL4 protein] (PMID 33075463)
- the compound inhibits the reaction [Toluene 2,4-Diisocyanate results in increased secretion of IL5 protein] (PMID 33075463)
- the compound inhibits the reaction [bisphenol A results in increased expression of IL6 mRNA] (PMID 25047101)
- the compound inhibits the reaction [di-n-butyltin results in increased expression of IL6 mRNA] (PMID 24631921)
- the compound inhibits the reaction [di-n-butyltin results in increased expression of IL6 protein] (PMID 24631921)
- the compound inhibits the reaction [Fungal Polysaccharides results in increased secretion of IL6 protein] (PMID 28235615)
- the compound inhibits the reaction [Lipopolysaccharides results in increased expression of IL6 mRNA] (PMID 20712904)
- the compound inhibits the reaction [Lipopolysaccharides results in increased expression of IL6 protein] (PMID 29906494)
- the compound inhibits the reaction [perfluorooctane sulfonic acid results in increased expression of IL6 mRNA] (PMID 25677194)
- the compound inhibits the reaction [perfluorooctane sulfonic acid results in increased secretion of IL6 protein] (PMID 25677194)
- the compound inhibits the reaction [T-2 Toxin results in increased expression of IL6 mRNA] (PMID 36775139)
- the compound promotes the reaction [Arsenic Trioxide results in increased expression of IL6 mRNA] (PMID 22488045)
- the compound promotes the reaction [Ozone results in increased expression of IL6 mRNA] (PMID 17460151)
- the compound inhibits the reaction [GW8510 results in increased expression of INS2 mRNA] (PMID 22242153)
- the compound inhibits the reaction [lipopolysaccharide, Escherichia coli O111 B4 results in increased expression of JAG1 mRNA] (PMID 21843347)
- the compound inhibits the reaction [1-hydroxy-2-oxo-3,3-bis(2-aminoethyl)-1-triazene results in increased phosphorylation of JUN protein] (PMID 19768117)
- the compound inhibits the reaction [4-hydroxy-2-nonenal results in increased activity of [JUN protein binds to JUN protein]] (PMID 16322078)
- the compound inhibits the reaction [bisphenol A results in increased expression of and results in increased phosphorylation of JUN protein] (PMID 28697429)
- the compound inhibits the reaction [bisphenol A results in increased phosphorylation of JUN protein] (PMID 26209791)
- the compound inhibits the reaction [[[cupric chloride results in increased abundance of Copper] co-treated with [zinc chloride results in increased abundance of Zinc]] results in increased phosphorylation of JUN protein] (PMID 30768131)
- the compound inhibits the reaction [monobutyl phthalate results in increased phosphorylation of JUN protein] (PMID 32738922)
- the compound inhibits the reaction [Ozone results in increased phosphorylation of JUN protein] (PMID 17460151)
- the compound inhibits the reaction [Pulsatilla saponin D results in increased phosphorylation of JUN protein] (PMID 39954838)
- the compound inhibits the reaction [sodium arsenite results in increased phosphorylation of JUN protein] (PMID 16166651)
- the compound inhibits the reaction [TNF protein promotes the reaction [diethyl maleate results in increased phosphorylation of JUN protein]] (PMID 12774022)
- the compound inhibits the reaction [TNF protein results in increased phosphorylation of JUN protein] (PMID 12774022)
- the compound promotes the reaction [[Cisplatin co-treated with TNF protein] results in increased phosphorylation of JUN protein] (PMID 23103562)
- the compound promotes the reaction [Ozone results in increased expression of KCNE4 mRNA] (PMID 17460151)
- the compound inhibits the reaction [Ozone results in increased expression of KLF5 mRNA] (PMID 17460151)
- the compound inhibits the reaction [Ozone results in increased expression of KLHL2 mRNA] (PMID 17460151)
- LEPR protein affects the susceptibility to the compound (PMID 22933112)
- the compound inhibits the reaction [Lipopolysaccharides results in decreased expression of LPL mRNA] (PMID 21873422)
- the compound inhibits the reaction [Ozone results in increased expression of MAP3K6 mRNA] (PMID 17460151)
- the compound inhibits the reaction [etoxazole results in increased phosphorylation of MAPK1 protein] (PMID 33618463)
- the compound inhibits the reaction [flufenoxuron results in increased phosphorylation of MAPK1 protein] (PMID 33771252)
- crocin inhibits the reaction [[TNFSF11 protein co-treated with the compound] results in increased expression of MAPK3 mRNA] (PMID 30580027)
- the compound inhibits the reaction [etoxazole results in increased phosphorylation of MAPK3 protein] (PMID 33618463)
- the compound inhibits the reaction [flufenoxuron results in increased phosphorylation of MAPK3 protein] (PMID 33771252)
- [TNFSF11 protein co-treated with the compound] results in increased expression of MAPK3 mRNA (PMID 30580027)
- the compound affects the reaction [TALDO1 gene mutant form promotes the reaction [Acetaminophen results in increased activity of and results in increased phosphorylation of MAPK8 protein]] (PMID 19436114)
- [the compound co-treated with 6,7-dimethyl-2-(2E)-3-(1-methyl-2-phenyl-1H-pyrrolo(2,3-b)pyridin-3-yl-prop-2-enoyl)-1,2,3,4-tetrahydroisoquinoline hydrochloride] inhibits the reaction [Folic Acid results in increased phosphorylation of MAPK8 protein] (PMID 31447676)
- the compound inhibits the reaction [Acetaminophen results in increased activity of and results in increased phosphorylation of MAPK8 protein] (PMID 19436114)
- the compound inhibits the reaction [Acetaminophen results in increased phosphorylation of and affects the activity of MAPK8 protein] (PMID 17185352)
- the compound inhibits the reaction [Acrylamide results in increased phosphorylation of MAPK8 protein] (PMID 25531190)
- the compound inhibits the reaction [Cadmium results in increased phosphorylation of and results in increased activity of MAPK8 protein] (PMID 18506790)
- the compound inhibits the reaction [[[cupric chloride results in increased abundance of Copper] co-treated with [zinc chloride results in increased abundance of Zinc]] results in increased phosphorylation of MAPK8 protein] (PMID 30768131)
- the compound inhibits the reaction [flufenoxuron results in increased phosphorylation of MAPK8 protein] (PMID 33771252)
- the compound inhibits the reaction [Folic Acid results in increased phosphorylation of MAPK8 protein] (PMID 31447676)
- the compound inhibits the reaction [Lipopolysaccharides results in increased phosphorylation of MAPK8 protein] (PMID 21048310, 29906494)
- the compound inhibits the reaction [o,p'-DDT results in increased phosphorylation of and results in increased activity of MAPK8 protein] (PMID 18840457)
- the compound inhibits the reaction [pseudolaric acid B results in increased phosphorylation of MAPK8 protein] (PMID 37244295)
- the compound inhibits the reaction [Pulsatilla saponin D results in increased phosphorylation of MAPK8 protein] (PMID 39954838)
- the compound inhibits the reaction [Toluene 2,4-Diisocyanate results in increased phosphorylation of MAPK8 protein] (PMID 33075463)
- the compound inhibits the reaction [Tretinoin results in increased activity of MAPK8 protein] (PMID 21626648)
- the compound inhibits the reaction [Triclosan results in increased phosphorylation of MAPK8 protein] (PMID 34160118)
- the compound results in decreased phosphorylation of and results in decreased activity of MAPK8 protein (PMID 16374168)
- the compound inhibits the reaction [Acrylamide results in increased phosphorylation of MAPK9 protein] (PMID 25531190)
- the compound inhibits the reaction [Lipopolysaccharides results in increased phosphorylation of MAPK9 protein] (PMID 29906494)
- the compound inhibits the reaction [o,p'-DDT results in increased phosphorylation of and results in increased activity of MAPK9 protein] (PMID 18840457)
- the compound inhibits the reaction [Toluene 2,4-Diisocyanate results in increased phosphorylation of MAPK9 protein] (PMID 33075463)
- the compound inhibits the reaction [Triclosan results in increased phosphorylation of MAPK9 protein] (PMID 34160118)
- the compound inhibits the reaction [Particulate Matter results in increased methylation of MMP2 promoter] (PMID 22355787)
- the compound inhibits the reaction [Ozone results in increased expression of MT1 mRNA] (PMID 17460151)
- the compound inhibits the reaction [Ozone results in increased expression of MYH2 mRNA] (PMID 17460151)
- the compound inhibits the reaction [Lipopolysaccharides results in decreased expression of MYH6 mRNA] (PMID 21873422)
- the compound inhibits the reaction [Lipopolysaccharides results in decreased expression of MYH7 mRNA] (PMID 21873422)
- the compound inhibits the reaction [[Plant Extracts co-treated with Ethanol] results in increased expression of and affects the localization of NFE2L2 protein] (PMID 25449124)
- the compound inhibits the reaction [Triclosan results in increased expression of NFE2L2 protein] (PMID 34160118)
- the compound inhibits the reaction [Bee Venoms inhibits the reaction [Lipopolysaccharides results in increased localization of NFKB1 protein]] (PMID 18507870)
- the compound inhibits the reaction [Bee Venoms inhibits the reaction [Nitroprusside results in increased localization of NFKB1 protein]] (PMID 18507870)
- the compound inhibits the reaction [Melitten inhibits the reaction [Lipopolysaccharides results in increased localization of NFKB1 protein]] (PMID 18507870)
- the compound inhibits the reaction [Melitten inhibits the reaction [Nitroprusside results in increased localization of NFKB1 protein]] (PMID 18507870)
- the compound inhibits the reaction [sodium chromate(VI) results in increased phosphorylation of NFKB1 protein] (PMID 22547200)
- the compound inhibits the reaction [Acetaminophen results in increased expression of NOS2 mRNA] (PMID 20423716)
- the compound inhibits the reaction [Acetaminophen results in increased expression of NOS2 protein] (PMID 20423716)
- the compound inhibits the reaction [Carbon Tetrachloride results in increased expression of NOS2 protein] (PMID 26218279)
- the compound inhibits the reaction [Humic Substances results in increased expression of NOS2 mRNA] (PMID 24239652)

Compound: pyrazolanthrone (MeSH C432165)
